Nitrogen metabolism in Candidatus Midichloria mitochondrii
Subsystem of Lesiczka2024 - Genome-scale Metabolic Model Midichloria mitochondrii (BioModels MODEL2404170001), a genome-scale metabolic model of Candidatus Midichloria mitochondrii. It holds 5 reactions and 5 genes.
The model assigns no subsystems; reactions are grouped by the KEGG pathway of their KEGG reaction, so a group may be only a fragment of its pathway.

reaction | equation | compartment | EC | gene rule | PMID
HCO3 equilibration reaction | CO2 + H2O <=> H+ + Bicarbonate | cytosol | 4.2.1.1 | Ir9_Mm_00766 (can also be spontaneous) | -
Glutamine synthetase | ATP + L-Glutamate + Ammonium => ADP + L-Glutamine + H+ + Phosphate | cytosol | 6.3.1.2 | Ir9_Mm_01275 | -
Glutamate synthase  NADH2 | 2-Oxoglutarate + L-Glutamine + H+ + NADH => 2 L-Glutamate + NAD+ | cytosol | 1.4.1.14 | Ir9_Mm_00084 or Ir9_Mm_00155 | -
Glutamate dehydrogenase  NAD | L-Glutamate + H2O + NAD+ <=> 2-Oxoglutarate + H+ + NADH + Ammonium | cytosol | 1.4.1.2, 1.4.1.3, 1.4.1.4 | Ir9_Mm_00577 | -
Glutamate synthase (NADPH) | 2-Oxoglutarate + L-Glutamine + H+ + NADPH => 2 L-Glutamate + NADP+ | cytosol | 1.4.1.13 | Ir9_Mm_00084 or Ir9_Mm_00155 | -

Genes: Ir9_Mm_01275, Ir9_Mm_00577, Ir9_Mm_00084, Ir9_Mm_00155, Ir9_Mm_00766